SUCC transport in Acinetobacter baumannii AYE
Subsystem of iCN718, a genome-scale metabolic model of Acinetobacter baumannii AYE. It holds 2 reactions and 1 gene.

1. Succinate transport via ABC system
   ATP C10H12N5O13P3 [cytosol] + H2O [cytosol] + Succinate [extracellular space] -> ADP C10H12N5O10P2 [cytosol] + H+ [cytosol] + Phosphate [cytosol] + Succinate [cytosol]

2. Succinate transport via proton symport
   H+ [extracellular space] + Succinate [extracellular space] -> H+ [cytosol] + Succinate [cytosol]
   Genes: ABAYE_RS14255